hexabromocyclododecane
Danio rerio, Comparative Toxicogenomics Database, MeSH C089796

Hexabromocyclododecane results in increased expression of mRNA:
- apaf1, baxa, bbc3, casp3a, casp9, tp53 (PMID 19356805)
- atp2a2b, nkx2-5, ryr2a, tbx5a (PMID 23903933)
- irx5a, mir145, mir194b, dre-mir-221 (PMID 26476318)

Hexabromocyclododecane results in decreased expression of mRNA:
- bcl2a, mdm2 (PMID 19356805)
- dre-mir-146b-1, kcnd2 (PMID 26476318)

Hexabromocyclododecane results in increased expression of protein:
- irx5a, nkx2-5 (PMID 26476318)
- hsp70.3 (PMID 18767142)

Hexabromocyclododecane results in increased activity of protein:
- casp3a, casp9 (PMID 19356805)

Hexabromocyclododecane results in decreased expression of protein:
- kcnd2, slc8a1a (PMID 26476318)

Interactions in context:
- [2,2',3,4,4',5',6-heptabromodiphenyl ether co-treated with hexabromocyclododecane co-treated with tetrabromobisphenol A co-treated with tetrabromobisphenol-S-bis(2,3-dibromopropyl ether) co-treated with hexabromobenzene] results in decreased expression of ACO1 protein (PMID 18258299)
- [2,2',3,4,4',5',6-heptabromodiphenyl ether co-treated with hexabromocyclododecane co-treated with tetrabromobisphenol A co-treated with tetrabromobisphenol-S-bis(2,3-dibromopropyl ether) co-treated with hexabromobenzene] results in decreased expression of ALDH6A1 protein (PMID 18258299)
- [2,2',3,4,4',5',6-heptabromodiphenyl ether co-treated with hexabromocyclododecane co-treated with tetrabromobisphenol A co-treated with tetrabromobisphenol-S-bis(2,3-dibromopropyl ether) co-treated with hexabromobenzene] results in increased expression of ALDH6A1 protein (PMID 18258299)
- [2,2',3,4,4',5',6-heptabromodiphenyl ether co-treated with hexabromocyclododecane co-treated with tetrabromobisphenol A co-treated with tetrabromobisphenol-S-bis(2,3-dibromopropyl ether) co-treated with hexabromobenzene] results in decreased expression of ALDH8A1 protein (PMID 18258299)
- [2,2',3,4,4',5',6-heptabromodiphenyl ether co-treated with hexabromocyclododecane co-treated with tetrabromobisphenol A co-treated with tetrabromobisphenol-S-bis(2,3-dibromopropyl ether) co-treated with hexabromobenzene] results in increased expression of BHMT protein (PMID 18258299)
- [2,2',3,4,4',5',6-heptabromodiphenyl ether co-treated with hexabromocyclododecane co-treated with tetrabromobisphenol A co-treated with tetrabromobisphenol-S-bis(2,3-dibromopropyl ether) co-treated with hexabromobenzene] results in decreased expression of ENO3 protein (PMID 18258299)
- [2,2',3,4,4',5',6-heptabromodiphenyl ether co-treated with hexabromocyclododecane co-treated with tetrabromobisphenol A co-treated with tetrabromobisphenol-S-bis(2,3-dibromopropyl ether) co-treated with hexabromobenzene] results in increased expression of ENO3 protein (PMID 18258299)
- [2,2',3,4,4',5',6-heptabromodiphenyl ether co-treated with hexabromocyclododecane co-treated with tetrabromobisphenol A co-treated with tetrabromobisphenol-S-bis(2,3-dibromopropyl ether) co-treated with hexabromobenzene] results in increased expression of FTCD protein (PMID 18258299)
- [2,2',3,4,4',5',6-heptabromodiphenyl ether co-treated with hexabromocyclododecane co-treated with tetrabromobisphenol A co-treated with tetrabromobisphenol-S-bis(2,3-dibromopropyl ether) co-treated with hexabromobenzene] results in decreased expression of HPDA protein (PMID 18258299)
- [2,2',3,4,4',5',6-heptabromodiphenyl ether co-treated with hexabromocyclododecane co-treated with tetrabromobisphenol A co-treated with tetrabromobisphenol-S-bis(2,3-dibromopropyl ether) co-treated with hexabromobenzene] results in decreased expression of NQO1 protein (PMID 18258299)
- [2,2',3,4,4',5',6-heptabromodiphenyl ether co-treated with hexabromocyclododecane co-treated with tetrabromobisphenol A co-treated with tetrabromobisphenol-S-bis(2,3-dibromopropyl ether) co-treated with hexabromobenzene] results in increased expression of PRDX2 protein (PMID 18258299)
- [2,2',3,4,4',5',6-heptabromodiphenyl ether co-treated with hexabromocyclododecane co-treated with tetrabromobisphenol A co-treated with tetrabromobisphenol-S-bis(2,3-dibromopropyl ether) co-treated with hexabromobenzene] results in increased expression of PRDX6 protein (PMID 18258299)
- [2,2',3,4,4',5',6-heptabromodiphenyl ether co-treated with hexabromocyclododecane co-treated with tetrabromobisphenol A co-treated with tetrabromobisphenol-S-bis(2,3-dibromopropyl ether) co-treated with hexabromobenzene] results in decreased expression of TFA protein (PMID 18258299)
- [2,2',3,4,4',5',6-heptabromodiphenyl ether co-treated with hexabromocyclododecane co-treated with tetrabromobisphenol A co-treated with tetrabromobisphenol-S-bis(2,3-dibromopropyl ether) co-treated with hexabromobenzene] results in increased expression of TKT protein (PMID 18258299)

Effects on cell and tissue processes:
- hexabromocyclododecane results in increased positive regulation of heart rate, in Embryo, Nonmammalian, Heart (PMID 23903933)
